2310061C15Rik: innate immunity interactions
Curated in InnateDB. Organism: Mus musculus.

Complex of 291 interactors (physical association; G3bp1 rna, Mug1 rna, Sepsecs rna, Kif24 rna, Rtn3 rna, Tmem210 rna, Bpifb5 rna, Bcas1 rna, Mamld1 rna, 4933411K16Rik rna, Mfge8 rna, Tead3 rna, Cope rna, P4htm rna, Dnttip1 rna, Rab11fip2 rna, Dnajc10 rna, Src rna, Fbxo28 rna, Fstl4 rna, Mrpl15 rna, Zc3h10 rna, Mob3b rna, Mt4 rna, Bdkrb1 rna, Hmox1 rna, 6030452D12Rik rna, Ubr3 rna, Ikbke rna, Ctnna1 rna, Dcaf7 rna, Kndc1 rna, Camk1g rna, Dcaf5 rna, Hira rna, Ranbp2 rna, Kpnb1 rna, Mink1 rna, BC025446 rna, 1700019G17Rik rna, Ddx17 rna, Taar9 rna, Pgf rna, Mapk8ip2 rna, Rps2 rna, Slc25a4 rna, Chid1 rna, Slc25a1 rna, Pycrl rna, Tmprss3 rna, Gm6460 rna, Draxin rna, Tnxb rna, Fus rna, Rangap1 rna, Stk17b rna, Gtpbp6 rna, Fgfr4 rna, Miox rna, 2310061C15Rik rna, Tnrc6c rna, Nlrc5 rna, Epn1 rna, Dlst rna, Neu1 rna, Asb13 rna, Rere rna, Luc7l2 rna, Srsf1 rna, Ccnc rna, Ebf4 rna, Chd4 rna, Mknk2 rna, Hadh rna, Scarf2 rna, 2310036O22Rik rna, Acsf2 rna, Cxcr4 rna, Ddi2 rna, Mtch2 rna, Zfp692 rna, Ifngr2 rna, March6 rna, Rundc3a rna, Snhg3 rna, Kpna2 rna, Sox15 rna, BC005537 rna, Hdac10 rna, Pcsk7 rna, Npm3 rna, Pfkl rna, Gabarap rna, Serpina10 rna, Ddx51 rna, Sdk2 rna, Csnk1g2 rna, Pi4ka rna, Rnf115 rna, Sumo3 rna, Gnpat rna, Masp2 rna, Tbrg4 rna, Vamp2 rna, Sdf2l1 rna, Alg9 rna, Cth rna, Parvg rna, Tssk5 rna, Sh3rf1 rna, Zranb2 rna, Sec24c rna, Recql5 rna, Psmd6 rna, Parl rna, Rsl24d1 rna, Rnf5 rna, Mdn1 rna, Rab4b rna, Rexo1 rna, Thumpd3 rna, Atp13a2 rna, Pou2af1 rna, Timm23 rna, Chd3 rna, Tmbim6 rna, Ifrd2 rna, Srsf5 rna, Gnas rna, Smg5 rna, Hnrnpab rna, Mal rna, Pex19 rna, Srpr rna, Rnf4 rna, Olfr1163 rna, Traf2 rna, Bap1 rna, Aspa rna, Shisa5 rna, Acaca rna, Ddx50 rna, Olfr684 rna, Rbx1 rna, Coq6 rna, Dtnb rna, Eif4g1 rna, Morc2a rna, Opn5 rna, Anapc2 rna, Lrrc33 rna, Rabggtb rna, Pdia6 rna, Tcf3 rna, Glt8d1 rna, Wdr61 rna, Inhbb rna, Adnp2 rna, Ilf3 rna, Ubp1 rna, Ranbp3 rna, R3hdm1 rna, Mcm7 rna, Xrn2 rna, Hiat1 rna, Mcm4 rna, Pa2g4 rna, P2rx4 rna, Dand5 rna, Slc29a1 rna, Elovl1 rna, Ccna2 rna, Rbm38 rna, Dtymk rna, Appbp2 rna, ORF61 rna, Mef2d rna, Mkrn1 rna, Tkt rna, Ddx49 rna, Dgkz rna, Amy1 rna, Nat10 rna, Ankzf1 rna, Cabin1 rna, Ptp4a2 rna, Lactb2 rna, Pml rna, Imp3 rna, Polr2d rna, Bst2 rna, Emd rna, 2010204K13Rik rna, D4Wsu53e rna, Lrrc71 rna, Rcl1 rna, Arhgap23 rna, Ahcy rna, Bhlhe40 rna, Cyb5r1 rna, Bag3 rna, Ivns1abp rna, Lphn1 rna, Ak2 rna, Spcs3 rna, Tug1 rna, Nedd8 rna, B4galt1 rna, Pitpnm2 rna, 2410001C21Rik rna, Actc1 rna, Rasal1 rna, Rnf123 rna, TDPOZ1 rna, 1300001I01Rik rna, Xrcc6bp1 rna, Rer1 rna, Cyb5b rna, Pcnp rna, Stmn1 rna, Nup62 rna, Gna11 rna, Ncapd2 rna, Dpp7 rna, Vipas39 rna, Arfgap1 rna, Cd72 rna, Mll2 rna, Klhdc2 rna, Mll3 rna, Rmnd1 rna, 2810008D09Rik rna, Wdr77 rna, Slc35c2 rna, Tlk2 rna, Pdcd6 rna, Irf3 rna, Rgl2 rna, Rrnad1 rna, Clk1 rna, BC005624 rna, Zcchc17 rna, Fermt3 rna, Dync1li1 rna, Ing4 rna, Ace rna, Mettl22 rna, Tef rna, Dnaja3 rna, Pafah1b3 rna, Pdcd11 rna, Atp2a1 rna, Sall1 rna, Ctsa rna, Atg4d rna, Rbm6 rna, Slc25a12 rna, Psmb7 rna, Dctn2 rna, Ino80 rna, Chtop rna, Fbxl3 rna, Bmi1 rna, Csnk1d rna, Arl1 rna, Clcn4-2 rna, Tuba3a rna, Oxct1 rna, Trim25 rna, Tbc1d23 rna, Pnp rna, Mbtd1 rna, Trim11 rna, Akt3 rna, Kif1c rna, Prpsap1 rna, Smap2 rna, Larp1 rna, Olfr456 rna, Supt4h1 rna, Spata2 rna, Uhrf1bp1l rna, Sae1 rna). rna immunoprecipitation, B cell, spleen, PMID 23553835